# TMEM55A (Type 2 phosphatidylinositol 4,5-bisphosphate 4-phosphatase, Q8N4L2), Homo sapiens

Lipid metabolism enzyme curated in SwissLipids (SLP:000000851). Curated reactions: 1.

- H2O + 1,2-diacyl-sn-glycero-3-phospho-1D-myo-inositol-4,5-bisphosphate => 1,2-diacyl-sn-glycero-3-phospho-1D-myo-inositol-5-phosphate + phosphate [RHEA:25675]